Receptor: Nptxr
Organism: Rattus norvegicus
Protein name: Neuronal pentraxin receptor

Ligands in cell-cell communication lists:
Nptx1 (Neuronal pentraxin-1): listed by ConnectomeDB2025; PMID 9261167
Nptx2 (Neuronal pentraxin-2): listed by ConnectomeDB2025; PMID 30833544, 9261167